A KEGG ortholog group

## Functional classification
* KEGG Orthology (KO) > Not Included in Pathway or Brite > Unclassified: signaling and cellular processes > Cell growth

The ortholog described above: spore coat protein X
KEGG ortholog K06342
Symbol: cotX

## Genes in model organisms
* Bacillus subtilis subsp. subtilis 168: cotX

## References
* Zhang J et al. Cloning and characterization of a cluster of genes encoding polypeptides present in the insoluble fraction of the spore coat of Bacillus subtilis. J Bacteriol 175:3757-66 (1993) PMID:8509331
